Candidate Homo sapiens genes, from OCR of the figure and alias matching: ATP6V1C2, CALML4, PRSS27, GRB14, PIK3R2, CREB3, PTPRN2, CREB5, ATF2, CREB3L3, CREB3L1, GFRA3, MMP2, CREB3L2, MMP9, MAP2K2, ATF4, ATF6B, RAF1, SHC3, KRAS, PIK3R3, PIK3R1, CREB1, MAP2K1, SOS2, KCNJ6, HBEGF, AKT2, JUN, KCNJ9, PLCB1, PRKACB, PRKACG, AKT3, SHC2, KCNJ3, PRKACA, PI3, SP1, PLCB2, AKT1, GRB2, SHC4, KCNJ5, GNAO1, HRAS, EGFR, GNG4, GNAI3, PRKCD, HSP90AA1, GRM1, CALML6, GNAI2, NOS3, SRC, GABBR2, MUC2, GNAI1, FKBP5, GABBR1, ESR1, GNAQ, ADCY2, ADCY8, CALM1, HSP90AB1, ADCY9, ADCY3, CALM2, HSP90B1, ESR2, ADCY4, FKBP4, ADCY7, ITPR3, GNAS, CALM3, HSPA1B, NPY1R, ADCY6, CALML3, PLCB3, OPRM1, ADCY1, HSPA1A, HSPA2, ARNT2, DHRS13, MAGEC1, PRSS33, SIX3, CRISP3, HSPA6, GABRP, NELL2, LYPD5, ABCA13, MTMR11, SOX8, MGAM, CNTN5, ELOVL4, C2CD4D, CST4, ART3

Caption: DEGs (n=26) of patients and genes(n=98) involved in ER signal pathway were integrated using STRING website to explore the association between these DEGs with ER functional related genes. The result showed that three common DEGs including GFRA3, NPY1R and PTPRN2 were closely related to ER related pathway.
Paper: Transcriptome profiling identified differentially expressed genes and pathways associated with tamoxifen resistance in human breast cancer. Xin Men, et al. Oncotarget. 2018 Jan 9;9(3):4074-4089. PMC5790522, F7
Pathway figure: Transcriptome profiling identified differentially expressed genes and pathways associated with tamoxifen resistance in human breast cancer
